MNXR132514: reaction in the MetaNetX namespace

Reaction: all-trans-retinyl hexadecanoate + RPE65 = Enzyme-ligand complex
Not balanced or not checked.
Compounds:
- all-trans-retinyl hexadecanoate (MNXM1137721; chebi:17616), C36H60O2, charge 0, SMILES CCCCCCCCCCCCCCCC(=O)OC/C=C(C)/C=C/C=C(C)/C=C/C1=C(C)CCCC1(C)C
- RPE65 (MNXM163892; sabiorkM:29679)
- Enzyme-ligand complex (MNXM162296; sabiorkM:29030)

The same reaction in each source database:
- SABIO-RK 13981: All-trans-Retinyl palmitate + RPE65 = Enzyme-ligand complex
